MNXR166017: acylglycerol kinase

Reaction: ATP (MNXM3) + a monoacylglycerol (MNXM733608) = ADP (MNXM40333) + a monoacyl-sn-glycero-3-phosphate (MNXM728510)
Not balanced or not checked.
EC numbers: 2.7.1.94 (acylglycerol kinase)

The same reaction in each source database:
- Rhea 19293: a monoacylglycerol + ATP = a monoacyl-sn-glycero-3-phosphate + ADP + H(+)
